Organism: Arabidopsis thaliana
Assembly: Heterotrimer

Components:
RLP23 (Receptor like protein 23, UniProt O48849), 1 copy
BAK1 (BRASSINOSTEROID INSENSITIVE 1-associated receptor kinase 1, UniProt Q94F62), 1 copy
SOBIR1 (Leucine-rich repeat receptor-like serine/threonine/tyrosine-protein kinase SOBIR1, UniProt Q9SKB2), 1 copy

EC: 2.7.10.1, 2.7.11.1
Rhea reactions: RHEA:10596, RHEA:46608, RHEA:17989
Evidence: biological system reconstruction evidence based on inference from background scientific knowledge used in manual assertion (ECO:0005547)
References: PMID 24525519, PMID 27251392

Complex: BAK1-RLP23-SOBIR1, immune response complex
Complex Portal accession: CPX-26781

Activates pattern-triggered immunity (PTI) by sensing and binding of nlp20, a conserved 20-amino-acid peptide present in most necrosis- and ethylene-inducing peptide 1-like proteins (NLPs), which are secreted by phytopathogens (bacteria, fungi, and oomycetes). PTI activates a broad spectrum of defence responses, including reactive oxygen species production, defence gene expression, and cell wall reinforcement, which collectively restrict pathogen growth and limit infection.

Properties: RLP23, a cell-surface leucine-rich repeat receptor-like protein (LRR-RLP) lacks a cytoplasmic kinase domain and depends on co-receptors for signalling. It constitutively associates with the LRR co-receptor SOBIR1 at the plasma membrane. Upon binding the conserved peptide ligand nlp20, RLP23 recruits BAK1 leading to the formation of a tripartite complex. The resulting complex positions the extracellular ligand-bound RLP23 with the intracellular kinase domains of SOBIR1 and BAK1, allowing trans-phosphorylation and activation of pattern-triggered immunity in response to microbial NLP peptides.

Gene Ontology: defense response to oomycetes (GO:0002229); defense response to bacterium (GO:0042742); defense response to fungus (GO:0050832); protein serine kinase activity (GO:0106310); nucleotide-binding leucine-rich repeat receptor complex (GO:7770053); plasma membrane (GO:0005886); molecular sensor activity (GO:0140299); pattern recognition receptor activity (GO:0038187)